A compound

[Properties]
  Formula: C28H50O3
  Exact mass: 434.3760
  Mol weight: 434.69

[Reactions]
  6-Deoxocathasterone + Oxygen <=> this compound + H2O (R07448, EC 1.14.-.-)
  this compound <=> 3-Dehydro-6-deoxoteasterone (R07449, EC 1.14.-.-)
  this compound + 2 Oxygen + 2 [Reduced NADPH---hemoprotein reductase] <=> Teasterone + 3 H2O + 2 [Oxidized NADPH---hemoprotein reductase] (R07455, EC 1.14.14.179)
  this compound + 3 Oxygen + 3 [Reduced NADPH---hemoprotein reductase] <=> 7-Oxateasterone + 4 H2O + 3 [Oxidized NADPH---hemoprotein reductase] (R10684, EC 1.14.-.-)
  this compound + [Reduced NADPH---hemoprotein reductase] + Oxygen <=> 3-Dehydro-6-deoxoteasterone + [Oxidized NADPH---hemoprotein reductase] + 2 H2O (R12965, EC 1.14.19.79)

[Pathways]
  Brassinosteroid biosynthesis (map00905)
  Metabolic pathways (map01100)
  Biosynthesis of secondary metabolites (map01110)

[Classification]
  Lipids > ST  Sterol lipids > ST01 Sterols > ST0103 Ergosterols and C24-methyl derivatives

Name of this compound: 6-Deoxoteasterone
KEGG compound C15799

[Cross-references]
  PubChem: 47205124
  ChEBI: 20716
  LIPIDMAPS: LMST01030120
  J-GLOBAL: J817.820H
